KDM4C (lysine (K)-specific demethylase 4C)
Signalling relations curated in SPIKE. Organism: Homo sapiens.

Member of: KDM4 (family)
Downstream: KDM4C regulates (effect not stated) H3 by mrna stability, acting on H3C7 [Allis 2007, PMID 18022353]
Downstream: KDM4C activates (+) the regulation of H3K9-unmet by H3K9-met by demethylation, acting on H3K9-met [Chen 2010, PMID 20042601]
Downstream: KDM4C activates (+) the regulation of H3K36-unmet by H3K36-met by demethylation, acting on H3K36-met [Shi 2007, PMID 17909537]